# Uncharacterized tRNA/rRNA methyltransferase yibK (yibK, b3606, UniProt P0AGJ7)

Organism: Escherichia coli K-12 MG1655
EC: 2.1.1.207
Location: Cytoplasmic
General function: Translation, ribosomal structure and biogenesis

## Metabolites
S-Adenosylhomocysteine

## Gene Ontology
Function: binding; catalytic activity; methyltransferase activity; nucleic acid binding; RNA binding; RNA methyltransferase activity; transferase activity; transferase activity, transferring one-carbon groups
Process: cellular macromolecule metabolic process; macromolecule metabolic process; metabolic process; RNA metabolic process; RNA processing

## References
PMID 9278503, PMID 8407843, PMID 16738553, PMID 8265370, PMID 8041620, PMID 2108679